# 2-oxoadipate dioxygenase/carboxy lyase
KEGG reaction R13011

[Equation]
2-Oxoadipate + Oxygen <=> (R)-2-Hydroxyglutarate + CO2

[Compounds]
* Oxygen (C00007, O2)
* CO2 (C00011, CO2)
* 2-Oxoadipate (C00322, C6H8O5)
* (R)-2-Hydroxyglutarate (C01087, C5H8O5)

[Pathways]
* Lysine degradation (map00310)
* Metabolic pathways (map01100)
* Microbial metabolism in diverse environments (map01120)

[Modules]
* Lysine degradation, bacteria, L-lysine => D-lysine => succinate (M00960)

[Enzymes]
* 2-oxoadipate dioxygenase/decarboxylase (EC 1.13.11.93)

[Orthologs]
* 2-oxoadipate dioxygenase/decarboxylase (ydcJ, K25986): E. coli ydcJ
* 2-oxoadipate dioxygenase/decarboxylase (HGLS, K28522): Arabidopsis AT1G07040
